Lrrc4c
Organism: Mus musculus
Protein name: Leucine-rich repeat-containing protein 4C

Receptors in cell-cell communication lists:
Ntng1 (Netrin-G1): listed by Baccin 2020, CellChatDB v2, ConnectomeDB2025, NicheNet v1; NGL signalling; cell-cell contact; KEGG: mmu04514; membrane ligand; curators' verdict: correct; PMID 14595443, 23986473, 25411505
Ptprf (Receptor-type tyrosine-protein phosphatase F): listed by CellChatDB v2, OmniPath ligrecextra; PTPR signalling; cell-cell contact; PMID 29674953, 23916315
F8WJ48: listed by OmniPath ligrecextra; PMID 14595443, 21946559, 25411505
Ntng2 (Netrin-G2): listed by NicheNet v1; most lists have ligand and receptor the other way round; predicted